Increase, DNA strand breaks leads to Increase, Oocyte apoptosis
Key event relationship 2589, AOP-Wiki
Upstream event: Increase, DNA strand breaks
Downstream event: Increase, Oocyte apoptosis

Part of:
- Deposition of energy leading to population decline via DNA strand breaks and oocyte apoptosis (AOP 238)